PROK2: pathway-derived functional interactions
Reactome functional interaction network. Organism: Homo sapiens.

PROK2 is acted on by [catalysis, shared input] CYSLTR1, CYSLTR2.
PROK2 is functionally linked, without direction, to [same complex, shared input] GNA11, GNA14, GNA15, GNAQ, GNB1, GNG2, PROKR1, PROKR2.